C18orf25: innate immunity interactions
Curated in InnateDB. Organism: Homo sapiens.

ZFP41 interacts with C18orf25 (physical association). anti tag coimmunoprecipitation, epithelial cell, embryonic kidney cell line, PMID 26186194